Candidate Homo sapiens genes, from OCR of the figure and alias matching: CAVIN4, TRIM54, UPP1

Caption: The lipid II cycle of Gram-positive bacteria is a prime target for antibiotics. a The lipid II cycle, as the core pathway of cell wall biosynthesis, drives the transport of PG subunits across the cytoplasmic membrane via attachment to lipid carrier molecules. The cytoplasmic production of UDP-MurNAc-pentapeptide (M) from UDP-GlcNAc (G) is catalysed by the MurA-F ligases,,. Subsequently, at the internal leaflet of the cytoplasmic membrane the translocase MraY and the transferase MurG sequentially attach UDP-MurNAc-pentapeptide and UDP-GlcNAc to the lipid carrier undecaprenyl phosphate (UP), giving rise to the lipid I and lipid II intermediates, respectively. Various flippases translocate lipid II to the outer leaflet of the cytoplasmic membrane, where penicillin-binding proteins (PBPs) incorporate the subunits into the growing PG layer. This leaves the lipid carrier in its pyrophosphate form (UPP), which has to be recycled to UP by dephosphorylation to allow a new round of PG monomer transport. Given that all known UPP phosphatases (UppPs) act at the external leaflet of the cytoplasmic membrane,, carrier recycling requires flipping of UP to the internal leaflet by a yet unknown mechanism,. Finally, dilution of lipid carriers is counterbalanced by cytoplasmic synthesis of UPP by UppS, but likewise to UP flipping, the required mechanism to present UPP to the externally acting phosphatases is unknown. Several antibiotics inhibit key steps of cell wall biosynthesis by forming complexes with UP, UPP or lipid II, as indicated by the T-shaped red lines. b The lipid II cycle can be considered as a closed-loop system, in which all fluxes ji from one state of the cycle into the next balance each other. Since UDP-MurNAc-pentapeptide and UDP-GlcNAc use lipid II cycle intermediates as carriers for the transport across the cytoplasmic membrane, the flux of PG precursors, jPG (red arrows), is equal to the flux of the cycling reactions (blue arrows)
Paper: Minimal exposure of lipid II cycle intermediates triggers cell wall antibiotic resistance. Hannah Piepenbreier, et al. Nat Commun. 2019;10:2733. PMC6588590, Fig. 1
Pathway figure: The lipid II cycle of Gram-positive bacteria is a prime target for antibiotics
